# Lime (USP)
KEGG drug D01679
Also called: Calcium oxide (JP19)

[Properties]
Formula: CaO
Exact mass: 55.9575
Mol weight: 56.08

[Efficacy]
Pharmaceutic aid (desiccant)

[Classification]
Drugs listed in the Japanese Pharmacopoeia > Chemicals

[Comment]
Same as: C13140

[Cross-references]
CAS: 1305-78-8
PubChem: 7848742
ChEBI: 31344
J-GLOBAL: J43.729H
